E3 ubiquitin ligase: Deleted
Species: Caenorhabditis elegans
Database: UbiBrowser, known E3 ligase substrates
Description: E3 family: Other

Substrates (2):
- rpy-1 (43 kDa receptor-associated protein of the synapse homolog): PMID 22199232
- Deleted: PMID 22199232
